Pathway figure: Use of miRNAs to combat EMT
Paper: MicroRNAs target the Wnt/β-catenin signaling pathway to regulate epithelial-mesenchymal transition in cancer. Yuhe Lei, et al. Oncol Rep. 2020 Oct;44(4):1299-1313. PMC7448411, F2
Text mining of the figure suggests these Homo sapiens genes: ASCL2, LINC01133, H19, SNHG5, UCA1
Text mining of the figure suggests these Mus musculus genes: Ascl2, H19, Snhg5

Caption: Use of miRNAs to combat EMT. MiRNAs regulate Wnt/β-catenin signaling by targeting downstream transcription factors and key proteins of Wnt signaling or crosstalk with other signaling pathways. The strategies of using miRNAs to combat EMT include delivering miRNA mimic, anti-miRNA oligonucleotides or small molecule inhibitors. In addition, circRNA as miRNA sponge, lncRNA as ceRNA, and targeting regulatory proteins may constitute new prospective therapeutic strategies for cancer treatment.
